NAD(+) biosynthesis in Streptococcus agalactiae serotype Ia (strain ATCC 27591 / A909 / CDC SS700)

Class: Cofactor biosynthesis

Sub-pathway: NAD(+) from deamido-NAD(+) (ammonia route)
Step 1 of 1: NH(3)-dependent NAD(+) synthetase, gene nadE (SAK_0368), UniProt Q3K383, EC 6.3.1.5
  deamido-NAD(+) + NH4(+) + ATP = AMP + diphosphate + NAD(+) + H(+) [RHEA:21188]
  Evidence for the pathway: by sequence model
